Pathway figure: Janus-like role of proline metabolism in cancer
Paper: The Janus-like role of proline metabolism in cancer. Lynsey Burke, et al. Cell Death Discov. 2020;6:104. PMC7560826, Fig. 4
Automatic matches of the figure's words to Homo sapiens gene names (unchecked): BAX, PRODH, FADD, APAF1, PYCR2, PYCR3

Caption: A PRODH has been implicated in the activation of apoptosis via both the intrinsic and extrinsic pathways. Activation of the intrinsic pathway by reactive oxygen species (ROS) is mediated by the p53-induced transcriptional activation of genes, including PRODH1. In the intrinsic pathway, the BH3-only proteins, such as NOXA and PUMA, inactivate the pro-survival proteins such as BCL-2 and lead to the release of pro-apoptotic proteins such as BAX. This allows the permeabilization of the mitochondrial outer membrane. Cytochrome c is released from the mitochondria and stimulates assembly of the apoptosome containing APAF-1 and pro-caspase 9. The apoptosome leads to the activation of caspase 9, which, in turn, activates the effector caspase 3 resulting in apoptosis. The extrinsic pathway of apoptosis is initiated by the activation of the death receptor of the TNF superfamily, such FAS and TRAIL. Receptor engagement and trimerization lead to the recruitment and activation of caspase-8 in the death inducing signaling complex (DISC), which in turn activates the effector caspase 3, resulting in apoptosis. PRODH1 has been shown to induce expression of the death receptor 5 (DR5) and its ligand TRAIL through stimulation of the nuclear factor of activated T cells (NFAT) transcription factor. B Schematic representation of the proposed proline cycle. L-proline is oxidized to P5C by PRODH1 in the mitochondria. P5C is then reduced back to L-proline through the action of the PYCR3 enzyme in the cytosol, a reaction coupled with the oxidation of NADPH. The cycle shuttles electrons from the cytosol to the mitochondria and stimulates flux through the PPP via oxidation of NADPH. In this way, the proline cycle can potentially contribute to nucleotide biosynthesis.
